One lipid class (a kind of Retinoids), from SwissLipids.
SMILES: CC(C=CC=C(C)C=CC1=C(C)CCCC1(C)C)=C/COC([*])=O

Together, these records describe all-trans retinyl ester.